Pathway figure: Complete genome sequence data of Priestia megaterium strain MARUCO02 isolated from marine mangrove-inhabited sediments of the Indian Ocean in the Bagamoyo Coast
Paper: Complete genome sequence data of Priestia megaterium strain MARUCO02 isolated from marine mangrove-inhabited sediments of the Indian Ocean in the Bagamoyo Coast. Reuben S. Maghembe, et al. Data Brief. 2023 Jun;48:109119. PMC10293923, F3

Caption: The carotenoid biosynthetic pathway for P. megaterium strain MARUCO02 genome. The pathway was reconstructed by combining antiSMASH BGC analysis with manual protein functional annotation and confirmation with databases (NCBI (https://blast.ncbi.nlm.nih.gov/Blastp) and UniProt (https://www.uniprot.org/blast)). Genes encoding the respective enzymes are represented in black bolded letters together with the accession numbers (blue bolded) of individual protein sequences manually sorted from PGAP annotation.
